blasticidin S
Homo sapiens, Comparative Toxicogenomics Database, MeSH C004500

Effects on cell and tissue processes:
- blasticidin S results in increased negative regulation of nuclear-transcribed mRNA catabolic process, nonsense-mediated decay, in HeLa Cells (PMID 34157102)
